Pathway figure: Computational Approach to Identifying Gene-microRNA Modules in Cancer
Paper: A Computational Approach to Identifying Gene-microRNA Modules in Cancer. Daeyong Jin, et al. PLoS Comput Biol. 2015 Jan;11(1):e1004042. PMC4303261, F6
Candidate Homo sapiens genes, from OCR of the figure and alias matching: INHBA, COMP, BGN, THBS1, THBS2, VCAN, FN1, AQP1, LGALS1, COL16A1, ITGA5, FAP, COL1A2, PLAUR, ITGB1, SERPINE1, MYLK, PLAU, RECK, EPYC, CTSK, PDLIM3, CALB2, ACTA2, MMP11, MMP19, TIMP3

Caption: The description of this network is the same as in except that red lines are used to represent two enriched pathways (complement and coagulation cascades pathway, and TGF signaling pathway).
